Heterolactic fermentation in Lactococcus lactis
Subsystem of Koduru2022 - Lactococcus lactis subsp. lactis IL1403 (BioModels MODEL2210190010), a genome-scale metabolic model of Lactococcus lactis. It holds 11 reactions and 12 genes.

1. acetate kinase (ACKr), EC 2.7.2.1
   Acetate + ATP <=> Acetyl_phosphate + ADP  (cytoplasm)
   Genes: COBRAProtein19 or COBRAProtein20

2. phosphoketolase (PKL)
   Phosphate + D-Xylulose 5-phosphate <=> Acetyl_phosphate + Glyceraldehyde 3 phosphate + H2O  (cytoplasm)
   Genes: COBRAProtein645 and COBRAProtein645

3. succinate dehydrogenase (menaquinone 7) (SUCD3BC), EC 1.3.5.1
   Fumarate + Menaquinol_7 => Menaquinone_7 + Succinate  (cytoplasm)
   Genes: COBRAProtein219

4. glucose 6 phosphate dehydrogenase (G6PDHy), EC 1.1.1.49
   D Glucose 6 phosphate + NADP+ <=> 6 phospho D glucono 1 5 lactone + H + Nicotinamide adenine dinucleotide phosphate reduced  (cytoplasm)
   Genes: COBRAProtein235

5. 6 phosphogluconolactonase (PGL), EC 3.1.1.31
   6 phospho D glucono 1 5 lactone + H2O => 6 Phospho D gluconate + H  (cytoplasm)
   Genes: COBRAProtein411 or COBRAProtein412

6. phosphogluconate dehydrogenase (GND), EC 1.1.1.44
   6 Phospho D gluconate + NADP+ => CO2 + Nicotinamide adenine dinucleotide phosphate reduced + D-Ribulose 5-phosphate  (cytoplasm)
   Genes: COBRAProtein400 or COBRAProtein399

7. ribulose 5 phosphate 3 epimerase (RPE), EC 5.1.3.1
   D-Ribulose 5-phosphate <=> D-Xylulose 5-phosphate  (cytoplasm)
   Genes: COBRAProtein480

8. beta-D-Glucose-6-phosphate:NADP+ 1-oxoreductase (G6PBDH), EC 1.1.1.49
   beta-D-glucose 6-phosphate + NADP+ => 6 phospho D glucono 1 5 lactone + H + Nicotinamide adenine dinucleotide phosphate reduced  (cytoplasm)
   Genes: COBRAProtein235 Closed in the default model.

9. malolactic enzyme (MALLAC), EC 4.1.1.101
   H + L_Malate => CO2 + L_Lactate  (cytoplasm)
   Genes: COBRAProtein320

10. malic enzyme (NAD) (ME1x)
   L_Malate + NAD+ => CO2 + Nicotinamide adenine dinucleotide reduced + Pyruvate  (cytoplasm)
   Genes: COBRAProtein642

11. phosphoketolase (PKL2)
   D Fructose 6 phosphate + Phosphate => Acetyl_phosphate + D Erythrose 4 phosphate + H2O  (cytoplasm)
   Genes: COBRAProtein645